Organism: Thioalkalivibrio sulfidiphilus (strain HL-EbGR7)

Sub-pathway: 5-amino-1-(5-phospho-D-ribosyl)imidazole-4-carboxamide from 5-amino-1-(5-phospho-D-ribosyl)imidazole-4-carboxylate
Step 1 of 2: Phosphoribosylaminoimidazole-succinocarboxamide synthase, gene purC (Tgr7_2886), UniProt B8GP39, EC 6.3.2.6
  5-amino-1-(5-phospho-D-ribosyl)imidazole-4-carboxylate + L-aspartate + ATP = (2S)-2-[5-amino-1-(5-phospho-beta-D-ribosyl)imidazole-4-carboxamido]succinate + ADP + phosphate + 2 H(+) [RHEA:22628]
  Evidence for the pathway: by sequence model

Sub-pathway: N(2)-formyl-N(1)-(5-phospho-D-ribosyl)glycinamide from N(1)-(5-phospho-D-ribosyl)glycinamide (formate route)
Step 1 of 1: Formate-dependent phosphoribosylglycinamide formyltransferase, gene purT (Tgr7_3291), UniProt B8GRA4, EC 6.3.1.21
  N(1)-(5-phospho-beta-D-ribosyl)glycinamide + formate + ATP => N(2)-formyl-N(1)-(5-phospho-beta-D-ribosyl)glycinamide + ADP + phosphate + H(+) [RHEA:24829]
  Function: Involved in the de novo purine biosynthesis. Catalyzes the transfer of formate to 5-phospho-ribosyl-glycinamide (GAR), producing 5-phospho-ribosyl-N-formylglycinamide (FGAR). Formate is provided by PurU via hydrolysis of 10-formyl-tetrahydrofolate.
  Evidence for the pathway: by sequence model

Pathway: IMP biosynthesis via de novo pathway (purine metabolism) in Thioalkalivibrio sulfidiphilus (strain HL-EbGR7).
